Kinetic measurements of one enzymatic reaction
Sus scrofa: dihydrolipoyl dehydrogenase (EC 1.8.1.4).
  forward direction; 30 °C; concentration(unknown compound) 0.008 mg/ml, concentration(Bisnorlipoic acid) 0 to 0.01 M, Km(Bisnorlipoic acid) 0.0057 ± 0.0001 M, Vmax 1.5e-05 ± 5e-07 mol s^-1 g^-1

Reaction: NADH + H+ + Bisnorlipoic acid <-> NAD+ + 4,6-Dimercaptohexanoic acid (SABIO-RK)